A compound

[Properties]
* Formula: C6H5ClO4
* Exact mass: 175.9876
* Mol weight: 176.55

[Reactions]
* 3-Chlorocatechol + Oxygen <=> this compound (R07827, EC 1.13.11.39)

[Pathways]
* Chlorocyclohexane and chlorobenzene degradation (map00361)
* Microbial metabolism in diverse environments (map01120)

This compound is 3-Chloro-2-hydroxymuconic semialdehyde.
KEGG compound C16266

[Cross-references]
* PubChem: 47205574
* ChEBI: 80409
* J-GLOBAL: J2.799.287K
